Reaction: H2O + D-Alanyl-L-alanyl-L-alanine <-> D-Alanine + L-Alanyl-L-alanine (SABIO-RK)

Ochrobactrum anthropi: D-stereospecific aminopeptidase (EC 3.4.11.19).
  H2O + D-Alanyl-L-alanyl-L-alanine => D-Alanine + L-Alanyl-L-alanine; pH 8, 30 °C; Vmax 0.01217 katal g^-1, concentration(D-Alanyl-L-alanyl-L-alanine) 0 to 0.1 M, Km(D-Alanyl-L-alanyl-L-alanine) 0.00065 M